TA biosynthesis and modification pathways
Envelope Structures of Gram-Positive Bacteria. Mithila Rajagopal, et al. Curr Top Microbiol Immunol. ;404:1-44. PMC5002265, F5

TA biosynthesis and modification pathways. LTA and WTA biosynthetic pathways in S. aureus are shown here. Although both are anionic sugar-phosphate backbones, they are assembled differently by separate biosynthetic pathways in S. aureus. TAs are further modified with d-alanine residues by the dlt pathway and with α- or β- GlcNAC residues installed by glycosyltransferases TarM and TarS, respectively. TAs perform several functions for the cell including playing roles in biofilm formation, adhesion, phage attachment, virulence and antibiotic resistance, most notably resistance to β-lactams. d-alanylation has been shown to play an important role in these functions as well. Specifically, the absence of d-alanine modifications sensitizes to cationic antimicrobial peptides, including host defensins. The only known roles for α- and β- GlcNAC modifications are in phage attachment, and for β-GlcNAcs, in β-lactam resistance. Due to its roles in adhesion, virulence and antibiotic resistance, attempts are being made to target TA biosynthesis and modification pathways. The known compounds targeting these pathways are shown here.

Automatic matches of the figure's words to Homo sapiens gene names (unchecked): TRIOBP, KLHDC2, MFAP1, LTA
